MyD88 cascade initiated on plasma membrane

Organism: Homo sapiens
Source: Reactome R-HSA-975871; GO: MyD88-dependent toll-like receptor signaling pathway (GO:0002755)

Part of: Toll Like Receptor 10 (TLR10) Cascade; Toll Like Receptor 5 (TLR5) Cascade
Contains the pathways:
- IRAK1 recruits IKK complex
- MAP kinase activation
- IRAK2 mediated activation of TAK1 complex
- TAK1-dependent IKK and NF-kappa-B activation

Mammalian myeloid differentiation factor 88 (MyD88) is Toll/interleukin (IL)-1 (TIR)-domain containing adapter protein which plays crucial role in TLR signaling. All TLRs, with only one exception of TLR3, can initiate downstream signaling trough MyD88. In the MyD88 - dependent pathway, once the adaptor is bound to TLR it leads to recruitment of IL1 receptor associated kinase family IRAK which is followed by activation of tumour necrosis factor receptor-associated factor 6 (TRAF6) . TRAF6 is an ubiquitin E3 ligase which in turn induces TGF-beta activating kinase 1 (TAK1) auto phosphorylation. Once activated TAK1 can ultimately mediate the induction of the transcription factor NF-kB or the mitogen-activated protein kinases (MAPK), such as JNK, p38 and ERK. This results in the translocation of the activated NF-kB and MAPKs to the nucleus and the initiation of appropriate gene transcription leading to the production of many proinflammatory cytokines and antimicrobial peptides.
PMID: 10435584, 9430229, 15728506, 16239509

Steps in order:

1. MyD88 forms a complex with the activated TLR receptor
MyD88 is the downstream adaptor which is utilized by all TLRs, except TLR3. MyD88 comprises an N-terminal Death Domain (DD) and a C-terminal TIR. Upon ligand binding to the IL-1R or a TLR, MyD88 is rapidly recruited to the activated receptor via homotypic interactions of TIR domain, whereas the DD module recruits serine/threonine kinases such as interleukin-1-receptor-associated kinases (IRAKs).
Inputs: Activated TLR5 or TLR10 homodimer [plasma membrane] + 2 MyD88 [cytosol]
Outputs: MyD88 complexed with the activated TLR5 or 10 receptor [plasma membrane]
Where:
  Activated TLR5 or TLR10 homodimer = any of TLR10 homodimer bound to ligand, TLR5 homodimer:bacterial flagellin
  TLR10 homodimer bound to ligand = complex of TLR10 homodimer, Ligand recognized by TLR10
  TLR10 homodimer = complex of 2 TLR10
  TLR5 homodimer:bacterial flagellin = complex of 2 TLR5, Flagellin (fliC)
  MyD88 complexed with the activated TLR5 or 10 receptor = complex of MYD88 homodimer, Activated TLR5 or TLR10 homodimer
  MYD88 homodimer = complex of 2 MyD88
PMID: 9430229, 12447442
Follows, from another pathway: Ligand binds to TLR10 (in Toll Like Receptor 10 (TLR10) Cascade); Flagellin binds to TLR5 (in Toll Like Receptor 5 (TLR5) Cascade)
Followed by: step 2

2. MyD88 oligomerization within the complex of activated TLR:MyD88
Structural analysis of MyD88:IRAK4 and MyD88:IRAK4:IRAK2 suggested that upon MyD88 recruitment to an activated dimerized TLR the MyD88 death domains clustering induces the formation of Mydosome, a large oligomeric signaling platform (Motshwene PG et al 2009, Lin SC et al 2010). Assembly of these Myddosome complexes brings the kinase domains of IRAKs into proximity for phosphorylation and activation. The oligomer complex stoichiometry was reported as 7:4 and 8:4 for MyD88:IRAK4 (Motshwene PG et al 2009), and 6:4:4 in the complex of MyD88:IRAK4:IRAK2(Lin SC et al 2010).
Inputs: 4 MyD88 [cytosol] + MyD88 complexed with the activated TLR5 or 10 receptor [plasma membrane]
Outputs: oligo-MyD88:activated TLR5 or 10 [plasma membrane]
Where:
  oligo-MyD88:activated TLR5 or 10 = complex of Activated TLR5 or TLR10 homodimer, MyD88 oligomer
  MyD88 oligomer = complex of 6 MyD88
PMID: 19592493, 20485341
Followed by: step 3

3. IRAK4 binds to MyD88 bound to the activated TLR5 or 10 receptor
IRAK4 is the mammalian homolog of Drosophila melanogaster Tube [Towb P et al 2009; Moncrieffe MC et al 2008]. Like Tube, IRAK4 possesses a conserved N-terminal death domain (DD), which mediates interactions with MyD88 at one binding site and a downstream IRAK kinase at the other, thereby bridging MyD88 and IRAK1/2 association [Towb P et al 2009; Lin SC e al 2010]. IRAK-4 plays a critical role in Toll receptor signaling - any interference with IRAK-4's kinase activity virtually abolishes downstream events. This is not the case with other members of the IRAK family [Suzuki N et al 2002; Li S et al 2002].
Inputs: oligo-MyD88:activated TLR5 or 10 [plasma membrane] + 4 IRAK4 [cytosol]
Outputs: IRAK4:oligo-MyD88:activated TLR5 or 10 [plasma membrane]
Where:
  IRAK4:oligo-MyD88:activated TLR5 or 10 = complex of oligo-MyD88:activated TLR5 or 10, 4 IRAK4
PMID: 12297423, 11960013
Followed by: step 4

4. IRAK4 autophosphorylation within the complex activated TLR:MyD88
IRAK4 is activated by autophosphorylation at 3 positions within the kinase activation loop, Thr-342, Thr-345 and Ser-346.
Inputs: IRAK4:oligo-MyD88:activated TLR5 or 10 [plasma membrane] + 12 ATP [cytosol]
Outputs: 12 ADP [cytosol] + p-S,2T-IRAK4:oligo-MyD88:activated TLR5 or 10 [plasma membrane]
Catalysed by: IRAK4:oligo-MyD88:activated TLR5 or 10 [plasma membrane], protein serine/threonine kinase activity (active unit: IRAK4) (EC 2.7.11.-)
Where:
  p-S,2T-IRAK4:oligo-MyD88:activated TLR5 or 10 = complex of oligo-MyD88:activated TLR5 or 10, 4 p-T342,T345,S346-IRAK4
  p-T342,T345,S346-IRAK4: with O-phospho-L-threonine at 342, O-phospho-L-threonine at 345, O-phospho-L-serine at 346
PMID: 17141195, 17485511
Followed by: step 5

5. IRAK1/or IRAK2 binds to the activated IRAK4 :oligo MyD88:activated TLR5 or 10 complex
MYD88 recruits unphosphorylated, inactive IRAK1 to the IL1 receptor complex.
IRAK2 has been implicated in IL1R and TLR signaling by the observation that IRAK2 can associate with MyD88 and Mal (Muzio et al. 1997). Like IRAK1, IRAK2 is activated downstream of IRAK4 (Kawagoe et al. 2008). It has been suggested that IRAK1 activates IRAK2 (Wesche et al. 1999) but IRAK2 phosphorylation is observed in IRAK1–/– mouse macrophages while IRAK4 deficiency abrogates IRAK2 phosphorylation (Kawagoe et al. 2008), suggesting that activated IRAK4 phosphorylates IRAK2 as it does IRAK1. IL6 production in response to IL1beta is impaired in embryonic fibroblasts from IRAK1 or IRAK2 knockout mice and abrogated in IRAK1/2 dual knockouts (Kawagoe et al. 2007) suggesting that IRAK1 and IRAK2 are both involved in IL1R signaling downstream of IRAK4.
Inputs: 4 IRAK1, IRAK2 [cytosol] + p-S,2T-IRAK4:oligo-MyD88:activated TLR5 or 10 [plasma membrane]
Outputs: IRAK1 or IRAK2 :p-IRAK4:MyD88 oligomer:activated TLR5 or 10 [plasma membrane]
Where:
  IRAK1, IRAK2 = any of IRAK1, IRAK2
  IRAK1 or IRAK2 :p-IRAK4:MyD88 oligomer:activated TLR5 or 10 = complex of 4 IRAK1/ IRAK2, p-S,2T-IRAK4:oligo-MyD88:activated TLR5 or 10
  IRAK1/ IRAK2 = any of IRAK1, IRAK2
PMID: 9374458, 19224918, 18438411, 12150927, 16024789, 17878161, 17890055
Followed by: step 9, step 6

6. First phosphorylation of IRAK1 by IRAK4 bound to MyD88:activated TLR
First, IRAK1 is phosphorylated at Thr209 by IRAK4. This results in a conformational change of the kinase domain, permitting further phosphorylations to take place. Substitution of Thr209 by alanine results in a kinase-inactive IRAK1.
Inputs: IRAK1:p-S,2T-IRAK4:oligo-MyD88:activated TLR5/10 [plasma membrane] + 4 ATP [cytosol]
Outputs: p-IRAK1:p-IRAK4:oligo-MyD88l:activated TLR5 or 10 [plasma membrane] + 4 ADP [cytosol]
Catalysed by: IRAK1:p-S,2T-IRAK4:oligo-MyD88:activated TLR5/10 [plasma membrane], protein serine/threonine kinase activity (active unit: p-T342,T345,S346-IRAK4) (EC 2.7.11.-)
Where:
  IRAK1:p-S,2T-IRAK4:oligo-MyD88:activated TLR5/10 = complex of 4 IRAK1, p-S,2T-IRAK4:oligo-MyD88:activated TLR5 or 10
  p-IRAK1:p-IRAK4:oligo-MyD88l:activated TLR5 or 10 = complex of 4 p-T209-IRAK1, p-S,2T-IRAK4:oligo-MyD88:activated TLR5 or 10
  p-T209-IRAK1: with O-phospho-L-threonine at 209
PMID: 11960013, 14625308
Followed by: step 7

7. Second phosphorylation of IRAK1 by IRAK4 bound to MyD88:activated TLR complex
Second, Thr387 in the activation loop is phosphorylated, leading to full enzymatic activity.
Inputs: p-IRAK1:p-IRAK4:oligo-MyD88l:activated TLR5 or 10 [plasma membrane] + 4 ATP [cytosol]
Outputs: 4 ADP [cytosol] + pp-IRAK1:p-IRAK4:oligo-MyD88 :activated TLR5 or 10 complex [plasma membrane]
Catalysed by: p-IRAK1:p-IRAK4:oligo-MyD88l:activated TLR5 or 10 [plasma membrane], protein serine/threonine kinase activity (active unit: p-T342,T345,S346-IRAK4) (EC 2.7.11.-)
Where:
  pp-IRAK1:p-IRAK4:oligo-MyD88 :activated TLR5 or 10 complex = complex of 4 p-T209,387-IRAK1, p-S,2T-IRAK4:oligo-MyD88:activated TLR5 or 10
  p-T209,387-IRAK1: with O-phospho-L-threonine at 209, O-phospho-L-threonine at 387
PMID: 14625308
Followed by: step 8

8. Multiple IRAK1 autophosphorylation within the complex p-IRAK4:oligo MyD88:activated TLR
A series of sequential phosphorylation events lead to full or hyper-phopshorylation of IRAK1. Under in vitro conditions these are all autophosphorylation events. First, Thr-209 is phosphorylated resulting in a conformational change of the kinase domain. Next, Thr-387 in the activation loop is phosphorylated, leading to full enzymatic activity. Several additional residues are phosphorylated in the proline-, serine-, and threonine-rich (ProST) region between the N-terminal death domain and kinase domain. Hyperphosphorylation of this region leads to dissociation of IRAK1 from the upstream adapters MyD88 and Tollip. The significance of these phosphorylation events is not clear; the kinase activity of IRAK1 is dispensable for IL1-induced NFkB and MAP kinase activation (Knop & Martin, 1999), unlike that of IRAK4 (Suzuki et al. 2002; Kozicak-Holbro et al. 2007), so IRAK1 is believed to act primarily as an adaptor for TRAF6 (Conze et al. 2008).
Inputs: 16 ATP [cytosol] + pp-IRAK1:p-IRAK4:oligo-MyD88 :activated TLR5 or 10 complex [plasma membrane]
Outputs: hp-IRAK1:activated IRAK4:MyD88oligomer:activated TLR5 or 10 [plasma membrane] + 16 ADP [cytosol]
Catalysed by: pp-IRAK1:p-IRAK4:oligo-MyD88 :activated TLR5 or 10 complex [plasma membrane], protein serine/threonine kinase activity (active unit: p-T209,387-IRAK1) (EC 2.7.11.-)
Where:
  hp-IRAK1:activated IRAK4:MyD88oligomer:activated TLR5 or 10 = complex of 4 p-2S,S376,T,T209,T387-IRAK1, p-S,2T-IRAK4:oligo-MyD88:activated TLR5 or 10
  p-2S,S376,T,T209,T387-IRAK1: with O-phospho-L-threonine at 387, O-phospho-L-serine at 376, O-phospho-L-threonine at 209, 2 x O-phospho-L-serine, O-phospho-L-threonine
PMID: 17337443, 11923871, 14625308, 18347055, 10217414
Followed by: step 10

9. Phosphorylation of IRAK2 bound to the activated IRAK4:MyD88 oligomerl:activated TLR5 or 10 complex
IRAK4 deficient macrophages fail to induce IRAK2 phosphorylation (Kawagoe et al. 2008), suggesting that activated IRAK4 phosphorylates IRAK2 as it does IRAK1.
Phosphorylation sites of IRAK2 remain to be characterized.
Inputs: IRAK2:p-S,2T-IRAK4:oligo-MyD88:activated TLR5/10 [plasma membrane] + 4 ATP [cytosol]
Outputs: p-IRAK2:p-IRAK4:oligo-MyD88:activated TLR5 or 10 [plasma membrane] + 4 ADP [cytosol]
Catalysed by: IRAK2:p-S,2T-IRAK4:oligo-MyD88:activated TLR5/10 [plasma membrane], protein serine/threonine kinase activity (active unit: p-T342,T345,S346-IRAK4) (EC 2.7.11.-)
Where:
  IRAK2:p-S,2T-IRAK4:oligo-MyD88:activated TLR5/10 = complex of 4 IRAK2, p-S,2T-IRAK4:oligo-MyD88:activated TLR5 or 10
  p-IRAK2:p-IRAK4:oligo-MyD88:activated TLR5 or 10 = complex of 4 p-IRAK2, p-S,2T-IRAK4:oligo-MyD88:activated TLR5 or 10
  p-IRAK2: with phosphorylated residue
PMID: 18438411
Followed by: step 10

10. TRAF6 binds to hp- IRAK1 or p-IRAK2
Hyperphosphorylated IRAK1, still within the receptor complex, binds TRAF6 through multiple regions including the death domain, the undefined domain and the C-terminal C1 domain (Li et al. 2001). The C-terminal region of IRAK-1 contains three potential TRAF6-binding sites; mutation of the amino acids (Glu544, Glu587, Glu706) in these sites to alanine greatly reduces activation of NFkappaB (Ye et al. 2002).
IRAK-2 has two TRAF6 binding motifs that are responsible for initiating TRAF6 signaling transduction (Ye H et al 2002). IRAK2 point mutants with mutated TRAF6-binding motifs abrogate NFkB activation and are incapable to stimulate TRAF6 ubiquitination (Keating SE et al 2007).
Inputs: hp-IRAK1 or p-IRAK2 : pIRAK4:MyD88:activated TLR5/10 [plasma membrane] + 8 TRAF6 [cytosol]
Outputs: TRAF6:hp-IRAK1/or p-IRAK2:p-IRAK4:oligo-MyD88 :activated TLR5 or 10 [plasma membrane]
Where:
  hp-IRAK1 or p-IRAK2 : pIRAK4:MyD88:activated TLR5/10 = complex of 4 hp-IRAK1/p-IRAK2, p-S,2T-IRAK4:oligo-MyD88:activated TLR5 or 10
  hp-IRAK1/p-IRAK2 = any of p-2S,S376,T,T209,T387-IRAK1, p-IRAK2
  TRAF6:hp-IRAK1/or p-IRAK2:p-IRAK4:oligo-MyD88 :activated TLR5 or 10 = complex of 8 TRAF6, hp-IRAK1 or p-IRAK2 : pIRAK4:MyD88:activated TLR5/10
PMID: 11287640, 12138165, 8837778, 12140561, 17878161, 18070982
Followed by: step 11

11. Dissociation of hp-IRAK1:TRAF6 or IRAK2:TRAF6-oligomer from the activated TLR5 or 10:oligo-Myd88:p-IRAK4 complex
Hyperphosphorylated IRAK1 and TRAF6 are thought to dissociate from the activated receptor. (Gottipati et al. 2007) but the IRAK1:TRAF6 complex may remain associated with the membrane (Dong et al. 2006).
Phosphorylated IRAK2, like its paralog IRAK1, possibly dissociates from the activated receptor as shown here, although mechanism of IRAK2 activation by IRAK4 followed by TRAF6 binding remains to be deciphered.
Inputs: TRAF6:hp-IRAK1/or p-IRAK2:p-IRAK4:oligo-MyD88 :activated TLR5 or 10
Outputs: 4 hp-IRAK1/or p-IRAK2:TRAF6 + p-S,2T-IRAK4:oligo-MyD88:activated TLR5 or 10
Location: plasma membrane
Where:
  hp-IRAK1/or p-IRAK2:TRAF6 = any of TRAF6:hp-IRAK1, TRAF6:p-IRAK2
  TRAF6:hp-IRAK1 = complex of p-2S,S376,T,T209,T387-IRAK1, TRAF6
  TRAF6:p-IRAK2 = complex of p-IRAK2, TRAF6
PMID: 16831874, 14625308, 17890055
Followed by: step 12
Leads on, in another pathway, to: IRAK2 induces TRAF6 oligomerization (in IRAK2 mediated activation of TAK1 complex); Pellino binds hp-IRAK1:TRAF6 (in IRAK1 recruits IKK complex)

12. TRAF6 binds MEKK1
TRAF6 binding to MAPK kinase kinase 1 (MEKK1) is mediated by the adapter protein evolutionarily conserved signaling intermediate in Toll pathway or in short ECSIT (Kopp E et al 1999). Induced MEKK1 can activate both IKK alpha and IKK beta thus leading to induction of NF-kappa-B activation. MEKK1 was also shown to induce ERK1/2 and JNK activation [Yujiri T et al 1998].
Although TRAF6 interacts with several upstream mediators (IRAK1, IRAK2, TRIF), there is no data showing MEKK1 participating in the interaction with the TRAF6 activators. Therefore this reaction is simplified to include only TRAF6 and MEKK1.
Inputs: MAP3K1 + TRAF6
Outputs: MEKK1:activated TRAF6
Location: cytosol
Activators (+): ECSIT
Where:
  MEKK1:activated TRAF6 = complex of MAP3K1, TRAF6
PMID: 10465784, 9689078, 9008162, 9836645
Follows, from another pathway: Dissociation of hp-IRAK1:TRAF6 from the activated TLR:oligo-Myd88:TIRAP:p-IRAK4 complex (in MyD88:MAL(TIRAP) cascade initiated on plasma membrane)

Members (sub-pathways included) (96): AGER, ALPK1, APP, ATF1, ATF2, BTRC, CASP8, CHUK, CREB1, CUL1, DUSP3, DUSP4, DUSP6, DUSP7, ECSIT, ELK1, FBXW11, FOS, HMGB1, IKBIP, IKBKB, IKBKG, IRAK1, IRAK2, IRAK4, JUN, LRRC14, MAP2K1, MAP2K3, MAP2K4, MAP2K6, MAP2K7, MAP3K1, MAP3K7, MAP3K8, MAPK1, MAPK10, MAPK11, MAPK14, MAPK3, MAPK7, MAPK8, MAPK9, MAPKAPK2, MAPKAPK3, MEF2A, MEF2C, MYD88, N4BP1, NFKB1, NFKB2, NFKBIA, NFKBIB, NKIRAS1, NKIRAS2, NLRC5, NLRX1, NOD1, NOD2, PELI1, PELI2, PELI3, PPP2CA, PPP2CB, PPP2R1A, PPP2R1B, PPP2R5D, RELA, RIPK2, RPS27A, RPS6KA1, RPS6KA2, RPS6KA3, RPS6KA5, S100A12, S100B, SAA1, SKP1, TAB1, TAB2, TAB3, TIFA, TLR10, TLR5, TNIP2, TP53, TRAF2, TRAF6, UBA52, UBB, UBC, UBE2N, UBE2V1, USP14, USP18, VRK3
Escherichia coli K-12 genes: fliC
Severe acute respiratory syndrome coronavirus 2 genes: N